MIBiG BGC0003214: Rhodoheptin A, Rhodoheptin B, Rhodoheptin C, Rhodoheptin D and 17 more

Organism: Rhodococcus sp. I2R (NCBI taxon 2855445)
Biosynthetic class: NRPS, Type I (thioesterases rhp (Type I); release by macrolactonization)
Locus: PP729154, positions 4005-46603. Evidence linking the locus to the compound: Correlation of genomic and metabolomic data [doi:10.1111/1751-7915.70011]
Annotation: completeness complete, quality questionable.

Compounds
Rhodoheptin A: C52H95N7O11, 993.7074 Da; SMILES O=C(N[C@@H](CC(C)C)C(N[C@@H](CO)C(N[C@H](CC(C)C)C(N[C@@H]([C@H](CC)C)C(N[C@H]([C@@H](C)O)C(N[C@@H](C(C)C)C(N[C@@H](CC(C)C)C(O1)=O)=O)=O)=O)=O)=O)=O)CC1CCCCCCCCCCCCC; bioactivity: biosurfactant , antiproliferative; structure evidence: Mass spectrometry [doi:10.1111/1751-7915.70011]
Rhodoheptin B: C53H97N7O11, 1007.7227 Da; SMILES O=C(N[C@@H](CC(C)C)C(N[C@@H](CO)C(N[C@H](CC(C)C)C(N[C@@H]([C@H](CC)C)C(N[C@H]([C@@H](C)O)C(N[C@@H](C(C)C)C(N[C@@H](CC(C)C)C(O1)=O)=O)=O)=O)=O)=O)=O)CC1CCCCCCCCCCCCCC; bioactivity: biosurfactant, antiproliferative; structure evidence: Mass spectrometry [doi:10.1111/1751-7915.70011]
Rhodoheptin C: C53H97N7O11, 1007.7233 Da; SMILES O=C(N[C@@H](CC(C)C)C(N[C@@H](CO)C(N[C@H](CC(C)C)C(N[C@@H]([C@H](CC)C)C(N[C@H](CO)C(N[C@@H](C(C)C)C(N[C@H]1CC(C)C)=O)=O)=O)=O)=O)=O)CC(CCCCCCCCCCCCCCC)OC1=O; bioactivity: biosurfactant, antiproliferative; structure evidence: Mass spectrometry [doi:10.1111/1751-7915.70011]
Rhodoheptin D: C54H97N7O11 , 1019.7230 Da; SMILES O=C(N[C@@H](CC(C)C)C(N[C@@H](CO)C(N[C@H](CC(C)C)C(N[C@@H]([C@H](CC)C)C(N[C@H]([C@@H](C)O)C(N[C@@H](C(C)C)C(N[C@@H](CC(C)C)C(O1)=O)=O)=O)=O)=O)=O)=O)CC1CCCCCCCccCCCCCC; bioactivity: biosurfactant, antiproliferative; structure evidence: Mass spectrometry [doi:10.1111/1751-7915.70011]
Rhodoheptin E: C54H99N7O11, 1021.7392 Da; SMILES O=C(N[C@@H](CC(C)C)C(N[C@@H](CO)C(N[C@H](CC(C)C)C(N[C@@H]([C@H](CC)C)C(N[C@H]([C@@H](C)O)C(N[C@@H](C(C)C)C(N[C@@H](CC(C)C)C(O1)=O)=O)=O)=O)=O)=O)=O)CC1CCCCCCCCCCCCCCC; bioactivity: biosurfactant, antiproliferative; structure evidence: Mass spectrometry [doi:10.1111/1751-7915.70011]
Rhodoheptin F: C55H93N7O11, 1027.6923 Da; SMILES O=C(N[C@@H](CC(C)C)C(N[C@@H](CO)C(N[C@H](CC(C)C)C(N[C@@H]([C@H](CC)C)C(N[C@H]([C@@H](C)O)C(N[C@@H](C(C)C)C(N[C@@H](CC1=CC=CC=C1)C(O2)=O)=O)=O)=O)=O)=O)=O)CC2CCCCCCCCCCCCC; bioactivity: biosurfactant, antiproliferative; structure evidence: Mass spectrometry [doi:10.1111/1751-7915.70011]
Rhodoheptin G: C56H95N7O11, 1041.7076 Da; SMILES O=C(N[C@@H](CC(C)C)C(N[C@@H](CO)C(N[C@H](CC(C)C)C(N[C@@H]([C@H](CC)C)C(N[C@H](CO)C(N[C@@H](C(C)C)C(N[C@@H](CC1=CC=CC=C1)C(O2)=O)=O)=O)=O)=O)=O)=O)CC2CCCCCCCCCCCCCCC; bioactivity: biosurfactant, antiproliferative; structure evidence: Mass spectrometry [doi:10.1111/1751-7915.70011]
Rhodoheptin H: C56H101N7O11, 1047.7559 Da; SMILES O=C(N[C@@H](CC(C)C)C(N[C@@H](CO)C(N[C@H](CC(C)C)C(N[C@@H]([C@H](CC)C)C(N[C@H]([C@@H](C)O)C(N[C@@H](C(C)C)C(N[C@@H](CC(C)C)C(O1)=O)=O)=O)=O)=O)=O)=O)CC1CCCCCCCccCCCCCCCC; bioactivity: biosurfactant, antiproliferative; structure evidence: Mass spectrometry [doi:10.1111/1751-7915.70011]
Rhodoheptin I: C56H103N7O11, 1049.7709 Da; SMILES O=C(N[C@@H](CC(C)C)C(N[C@@H](CO)C(N[C@H](CC(C)C)C(N[C@@H]([C@H](CC)C)C(N[C@H]([C@@H](C)O)C(N[C@@H](C(C)C)C(N[C@@H](CC(C)C)C(O1)=O)=O)=O)=O)=O)=O)=O)CC1CCCCCCCCCCCCCCCCC; bioactivity: biosurfactant, antiproliferative; structure evidence: Mass spectrometry [doi:10.1111/1751-7915.70011]
Rhodoheptin J: C57H95N7O11, 1053.7076 Da; SMILES O=C(N[C@@H](CC(C)C)C(N[C@@H](CO)C(N[C@H](CC(C)C)C(N[C@@H]([C@H](CC)C)C(N[C@H]([C@@H](C)O)C(N[C@@H](C(C)C)C(N[C@@H](CC1=CC=CC=C1)C(O2)=O)=O)=O)=O)=O)=O)=O)CC2CCCCCCCccCCCCCC; bioactivity: biosurfactant, antiproliferative; structure evidence: Mass spectrometry [doi:10.1111/1751-7915.70011]
Rhodoheptin K: C53H97N7O12S, 1055.6903 Da; SMILES O=C(N[C@@H](CC(C)C)C(N[C@@H](CO)C(N[C@H](CC(C)C)C(N[C@@H]([C@H](CC)C)C(N[C@H]([C@@H](C)O)C(N[C@@H](C(C)C)C(N[C@@H](CCS(C)=O)C(O1)=O)=O)=O)=O)=O)=O)=O)CC1CCCCCCCCCCCCCCC; bioactivity: biosurfactant, antiproliferative; structure evidence: Mass spectrometry [doi:10.1111/1751-7915.70011]
Rhodoheptin L:  C57H97N7O11, 1055.7239 Da; SMILES O=C(N[C@@H](CC(C)C)C(N[C@@H](CO)C(N[C@H](CC(C)C)C(N[C@@H]([C@H](CC)C)C(N[C@H]([C@@H](C)O)C(N[C@@H](C(C)C)C(N[C@@H](CC1=CC=CC=C1)C(O2)=O)=O)=O)=O)=O)=O)=O)CC2CCCCCCCCCCCCCCC; bioactivity: biosurfactant, antiproliferative; structure evidence: Mass spectrometry [doi:10.1111/1751-7915.70011]
Rhodoheptin M: C57H105N7O11, 1063.7862 Da; SMILES O=C(N[C@@H](CC(C)C)C(N[C@@H](CO)C(N[C@H](CC(C)C)C(N[C@@H]([C@H](CC)C)C(N[C@H]([C@@H](C)O)C(N[C@@H](C(C)C)C(N[C@@H](CC(C)C)C(O1)=O)=O)=O)=O)=O)=O)=O)CC1CCCCCCCCCCCCCCCCCC; bioactivity: biosurfactant, antiproliferative; structure evidence: Mass spectrometry [doi:10.1111/1751-7915.70011]
Rhodoheptin N: C58H99N7O11, 1069.7392 Da; SMILES O=C(N[C@@H](CC(C)C)C(N[C@@H](CO)C(N[C@H](CC(C)C)C(N[C@@H]([C@H](CC)C)C(N[C@H]([C@@H](C)O)C(N[C@@H]([C@@H](C)CC)C(N[C@@H](CC1=CC=CC=C1)C(O2)=O)=O)=O)=O)=O)=O)=O)CC2CCCCCCCCCCCCCCC; bioactivity: biosurfactant, antiproliferative; structure evidence: Mass spectrometry [doi:10.1111/1751-7915.70011]
Rhodoheptin O: C58H105N7O11, 1075.7870 Da; SMILES O=C(N[C@@H](CC(C)C)C(N[C@@H](CO)C(N[C@H](CC(C)C)C(N[C@@H]([C@H](CC)C)C(N[C@H]([C@@H](C)O)C(N[C@@H](C(C)C)C(N[C@@H](CC(C)C)C(O1)=O)=O)=O)=O)=O)=O)=O)CC1CCCCCCCccCCCCCCCCCC; bioactivity: biosurfactant; structure evidence: Mass spectrometry [doi:10.1111/1751-7915.70011]
Rhodoheptin P: C59H99N7O11, 1081.7394 Da; SMILES O=C(N[C@@H](CC(C)C)C(N[C@@H](CO)C(N[C@H](CC(C)C)C(N[C@@H]([C@H](CC)C)C(N[C@H]([C@@H](C)O)C(N[C@@H](C(C)C)C(N[C@@H](CC1=CC=CC=C1)C(O2)=O)=O)=O)=O)=O)=O)=O)CC2CCCCCCCccCCCCCCCC; bioactivity: biosurfactant, antiproliferative; structure evidence: Mass spectrometry [doi:10.1111/1751-7915.70011]
Rhodoheptin Q: C55H101N7O12S, 1083.7212 Da; SMILES O=C(N[C@@H](CC(C)C)C(N[C@@H](CO)C(N[C@H](CC(C)C)C(N[C@@H]([C@H](CC)C)C(N[C@H]([C@@H](C)O)C(N[C@@H](C(C)C)C(N[C@@H](CCS(C)=O)C(O1)=O)=O)=O)=O)=O)=O)=O)CC1CCCCCCCCCCCCCCCCC; bioactivity: biosurfactant, antiproliferative; structure evidence: Mass spectrometry [doi:10.1111/1751-7915.70011]
Rhodoheptin R:  C59H101N7O11, 1083.7555 Da; SMILES O=C(N[C@@H](CC(C)C)C(N[C@@H](CO)C(N[C@H](CC(C)C)C(N[C@@H]([C@H](CC)C)C(N[C@H]([C@@H](C)O)C(N[C@@H](C(C)C)C(N[C@@H](CC1=CC=CC=C1)C(O2)=O)=O)=O)=O)=O)=O)=O)CC2CCCCCCCCCCCCCCCCC; bioactivity: biosurfactant, antiproliferative; structure evidence: Mass spectrometry [doi:10.1111/1751-7915.70011]
Rhodoheptin S:  C60H103N7O11, 1097.7703 Da; SMILES O=C(N[C@@H](CC(C)C)C(N[C@@H](CO)C(N[C@H](CC(C)C)C(N[C@@H]([C@H](CC)C)C(N[C@H]([C@@H](C)O)C(N[C@@H](C(C)C)C(N[C@@H](CC1=CC=CC=C1)C(O2)=O)=O)=O)=O)=O)=O)=O)CC2CCCCCCCCCCCCCCCCCC; bioactivity: biosurfactant, antiproliferative; structure evidence: Mass spectrometry [doi:10.1111/1751-7915.70011]
Rhodoheptin T: C60H109N7O11, 1103.8184 Da; SMILES O=C(N[C@@H](CC(C)C)C(N[C@@H](CO)C(N[C@H](CC(C)C)C(N[C@@H]([C@H](CC)C)C(N[C@H]([C@@H](C)O)C(N[C@@H](C(C)C)C(N[C@@H](CC(C)C)C(O1)=O)=O)=O)=O)=O)=O)=O)CC1CCCCCCCCccCCCCCCCCCCC; bioactivity: biosurfactant, antiproliferative; structure evidence: Mass spectrometry [doi:10.1111/1751-7915.70011]
Rhodoheptin U: C63H107N7O11, 1137.8027 Da; SMILES O=C(N[C@@H](CC(C)C)C(N[C@@H](CO)C(N[C@H](CC(C)C)C(N[C@@H]([C@H](CC)C)C(N[C@H]([C@@H](C)O)C(N[C@@H](C(C)C)C(N[C@@H](CC1=CC=CC=C1)C(O2)=O)=O)=O)=O)=O)=O)=O)CC2CCCCCCCCccCCCCCCCCCCC; bioactivity: biosurfactant, antiproliferative; structure evidence: Mass spectrometry [doi:10.1111/1751-7915.70011]

Annotated genes
rhp (XKX16328.1): non-ribosomal peptide synthetase

Assembly line
Module rhp module 1 on rhp (NRPS type1): condensation (Starter) - adenylation selecting L-Leucine - PCP
Module rhp module 2 on rhp (NRPS type1): condensation (LCL) - adenylation selecting L-Serine - PCP
Module rhp module 3 on rhp (NRPS type1): condensation (LCL) - adenylation selecting L-Leucine - epimerase - PCP. incorporates D-Leucine
Module Rhp module 4 on rhp (NRPS type1): condensation (DCL) - adenylation selecting L-isoleucine - PCP
Module Rhp module 5 on rhp (NRPS type1): condensation (LCL) - adenylation selecting L-Threonine, L-Serine - epimerase - PCP. incorporates D-allo-threonine; incorporates D-Serine
Module Rhp module 6 on rhp (NRPS type1): condensation (DCL) - adenylation selecting L-valine, L-isoleucine - PCP
Module Rhp module 7 on rhp (NRPS type1): condensation (LCL) - adenylation selecting L-Leucine, L-phenylalanine, L-methionine sulfoxide - PCP

References: doi:10.1111/1751-7915.70011